Ligand: Igsf1
Organism: Mus musculus
Protein name: Immunoglobulin superfamily member 1

Receptors in cell-cell communication lists:
- Acvr1b (Activin receptor type-1B): listed by LIANA mouse consensus